Equation: (1R,5S)-carveol + NAD(+) = (S)-carvone + NADH + H(+)
Participants:
- (1R,5S)-carveol [(+)-trans-carveol]: CHEBI:15388; formula C10H16O, charge 0; SMILES C=C(C)[C@H]1CC=C(C)[C@H](O)C1
- NAD(+) [NAD(1−)]: CHEBI:57540; formula C21H26N7O14P2, charge -1; SMILES NC(=O)c1ccc[n+]([C@@H]2O[C@H](COP(=O)([O-])OP(=O)([O-])OC[C@H]3O[C@@H](n4cnc5c(N)ncnc54)[C@H](O)[C@@H]3O)[C@@H](O)[C@H]2O)c1
- (S)-carvone [(+)-carvone]: CHEBI:15399; formula C10H14O, charge 0; SMILES C=C(C)[C@H]1CC=C(C)C(=O)C1
- NADH [NADH(2−)]: CHEBI:57945; formula C21H27N7O14P2, charge -2; SMILES NC(=O)C1=CN([C@@H]2O[C@H](COP(=O)([O-])OP(=O)([O-])OC[C@H]3O[C@@H](n4cnc5c(N)ncnc54)[C@H](O)[C@@H]3O)[C@@H](O)[C@H]2O)C=CC1
- H(+) [hydron]: CHEBI:15378; formula H, charge 1; SMILES [H+]
Reaction SMILES (left to right): C=C(C)[C@H]1CC=C(C)[C@H](O)C1.NC(=O)C1=CC=C[N+]([C@@H]2O[C@H](COP(=O)([O-])OP(=O)([O-])OC[C@H]3O[C@@H](N4C=NC5=C4N=CN=C5N)[C@H](O)[C@@H]3O)[C@@H](O)[C@H]2O)=C1>>C=C(C)[C@H]1CC=C(C)C(=O)C1.NC(=O)C1=CN([C@@H]2O[C@H](COP(=O)([O-])OP(=O)([O-])OC[C@H]3O[C@@H](N4C=NC5=C4N=CN=C5N)[C@H](O)[C@@H]3O)[C@@H](O)[C@H]2O)C=CC1.[H+]
Status: approved, chemically balanced.

Literature: PMID:9662532, PMID:10473585

Enzyme classification: EC 1.1.1.275, (+)-trans-carveol dehydrogenase
Gene Ontology function: GO:0033702 (+)-trans-carveol dehydrogenase activity
Cross-references: MetaCyc RXN-9397; KEGG R06117
Rhea entry RHEA:14825.
